Causal activity model. Organism: Homo sapiens.

1. intracellularly cGMP-activated cation channel activity, enabled by intracellular cyclic nucleotide activated cation channel complex (made of CNGA3, CNGB3) [PMID 12815043]
   calcium(2+) (located in extracellular region) + sodium(1+) (located in extracellular region) => calcium(2+) (located in cytoplasmic side of plasma membrane) + sodium(1+) (located in cytoplasmic side of plasma membrane) [PMID 12815043]
   occurs in: photoreceptor outer segment membrane (part of retinal cone cell) [GO_REF:0000024]
   part of: visual perception [PMID 10958649, PMID 11536077, PMID 15712225]
   small-molecule activator (+): 3',5'-cyclic GMP(1-)
2. G protein-coupled photoreceptor activity, enabled by OPN1MW2 [GO_REF:0000024]
   input: GNAT2 [GO_REF:0000024]
   occurs in: cone photoreceptor disc membrane (part of retinal cone cell) [GO_REF:0000024]
   part of: transducin-mediated opsin signaling pathway (part of absorption of visible light (part of visual perception)) [GO_REF:0000024]
   small-molecule activator (+): all-trans-retinal
   directly positively regulates (+) step 3 (GNAT2 G protein activity) [PMID 31097585]
3. G protein activity, enabled by GNAT2 [PMID 12077706]
   occurs in: cone photoreceptor disc membrane [PMID 2534964]
   part of: transducin-mediated opsin signaling pathway (part of visual perception) [PMID 12077706]
   directly negatively regulates (-) step 4 (PDE6H enzyme inhibitor activity) [PMID 12077706]
4. enzyme inhibitor activity, enabled by PDE6H (part of membrane protein complex) [GO_REF:0000024]
   occurs in: cone photoreceptor disc membrane (part of retinal cone cell) [GO_REF:0000024]
   part of: transducin-mediated opsin signaling pathway (part of visual perception) [GO_REF:0000024]
   directly negatively regulates (-) step 5 (PDE6C 3',5'-cyclic-GMP phosphodiesterase activity) [GO_REF:0000024]
5. 3',5'-cyclic-GMP phosphodiesterase activity, enabled by PDE6C [PMID 21127010]
   3',5'-cyclic GMP(1-) => guanosine 5'-monophosphate(2-) [PMID 21127010]
   occurs in: cone photoreceptor disc membrane (part of retinal cone cell) [GO_REF:0000024]
   part of: nuclear-transcribed mRNA catabolic process, no-go decay (part of visual perception) [PMID 21127010]

Gene products: CNGA3, CNGB3, GNAT2, OPN1MW2, PDE6C, PDE6H

Model: Green light signaling mediated by OPN1MW2 photoreceptor via G-alpha-t (transducin)_Visual perception (Human)